Glycosphingolipid biosynthesis - globo series

ModelSEED model template for mycobacteria. Each reaction is followed by the functional roles that bring it into a model.

GDP-L-fucose + Galactosylgloboside <=> GDP + Globo-H (rxn31285; gapfilling)
H2O + Globoside <=> N-Acetyl-D-chondrosamine + Globotriaosylceramide (rxn31484; gapfilling)